Pathway figure: CmWRKY1 Enhances the Dehydration Tolerance of Chrysanthemum through the Regulation of ABA-Associated Genes
Paper: CmWRKY1 Enhances the Dehydration Tolerance of Chrysanthemum through the Regulation of ABA-Associated Genes. Qingqing Fan, et al. PLoS One. 2016;11(3):e0150572. PMC4777562, Fig 9
Possible Homo sapiens genes, matched automatically to the figure's text: ABI1, CALR, ABI2, RAB18

Caption: A straight line means that the pathway has been reported, whereas a dotted line indicates a pathway identified in the present study.
